Curated lipid reactions of one Homo sapiens enzyme (SwissLipids):

1. O2 + 2 H+ + 5beta-cholestane-3alpha,7alpha,12alpha-triol + 2 reduced [adrenodoxin] => (25R)-5beta-cholestane-3alpha,7alpha,12alpha,26-tetrol + H2O + 2 oxidized [adrenodoxin] (RHEA:14374)
2. (25R)-3α,7α,12α-trihydroxy-5β-cholestan-26-al + H+ + O2 + 2 reduced [adrenodoxin] => (25R)-3α,7α,12α-trihydroxy-5β-cholestan-26-oate + H2O + 2 oxidized [adrenodoxin] (RHEA:34628)
3. 2 H+ + O2 + (25R)-cholest-5-ene-3beta,26-diol + 2 reduced [adrenodoxin] => 2 H2O + (25R)-3beta-hydroxy-5-cholesten-26-al + 2 oxidized [adrenodoxin] (RHEA:46093)
4. 2 reduced [adrenodoxin] + H+ + (25R)-3beta-hydroxy-5-cholesten-26-al + O2 => H2O + 2 oxidized [adrenodoxin] + (25R)-3beta-hydroxy-5-cholestenoate (RHEA:45237)
5. 2 reduced [adrenodoxin] + O2 + 4beta-hydroxycholesterol + 2 H+ => 2 oxidized [adrenodoxin] + (25R)-4beta,26-dihydroxycholesterol + H2O (RHEA:46429)
6. 2 reduced [adrenodoxin] + 2 H+ + O2 + (25R)-4beta,26-dihydroxycholesterol => (25R)-3beta,4beta-dihydroxycholest-5-en-26-al + 2 oxidized [adrenodoxin] + 2 H2O (RHEA:46433)
7. H+ + 2 reduced [adrenodoxin] + (25R)-3beta,4beta-dihydroxycholest-5-en-26-al + O2 => (25R)-3beta,4beta-dihydroxycholest-5-en-26-oate + 2 oxidized [adrenodoxin] + H2O (RHEA:46437)
8. O2 + cholesterol + 2 reduced [adrenodoxin] + 2 H+ => 2 oxidized [adrenodoxin] + (25R)-cholest-5-ene-3beta,26-diol + H2O (RHEA:46401)
9. 2 reduced [adrenodoxin] + 2 H+ + 1 O2 + 1 (25R)-5beta-cholestane-3alpha,7alpha,12alpha,26-tetrol => 2 H2O + 2 oxidized [adrenodoxin] + 1 (25R)-3alpha,7alpha,12alpha-trihydroxy-5beta-cholestan-26-al (RHEA:40232)
10. 2 reduced [adrenodoxin] + calciol + 2 H+ + O2 => calcidiol + H2O + 2 oxidized [adrenodoxin] (RHEA:46589)
11. O2 + 2 H+ + 3beta-hydroxycholest-5-en-7-one + 2 reduced [adrenodoxin] => 2 oxidized [adrenodoxin] + H2O + (25R)-3beta,26-dihydroxycholest-5-en-7-one (RHEA:47345)
12. O2 + (25R)-3beta,26-dihydroxycholest-5-en-7-one + 2 H+ + 2 reduced [adrenodoxin] => (25R)-3beta-hydroxycholest-5-en-7-one-26-al + 2 oxidized [adrenodoxin] + 2 H2O (RHEA:47377)
13. (25R)-3beta-hydroxycholest-5-en-7-one-26-al + O2 + 2 reduced [adrenodoxin] + H+ => (25R)-3beta-hydroxycholest-5-en-7-one-26-oate + H2O + 2 oxidized [adrenodoxin] (RHEA:47381)
14. 2 reduced [adrenodoxin] + 2 H+ + 1 O2 + 1 cholestanol => 1 (25R)-26-hydroxycholestanol + 2 oxidized [adrenodoxin] + 1 H2O (RHEA:53813)

Name of this entry: CYP27A1 (Sterol 26-hydroxylase, mitochondrial, Q02318), Homo sapiens.